Tyrosine, Tryptophan, and Phenylalanine Metabolism in Geobacter metallireducens
Subsystem of Feist2014 - Geobacter metallireducens GS-15 metabolism (BioModels MODEL2204190002), a genome-scale metabolic model of Geobacter metallireducens. It holds 3 reactions and 8 genes.

1. indolepyruvate ferredoxin oxidoreductase (phenylpyvurate)
   CoA + ferredoxin (oxidized form 4:2) + Phenylpyruvate <-> CO2 + ferredoxin (reduced form 4:2) + H+ + Phenylacetyl-CoA  (cytosol)
   Genes: (Gmet_1826 and Gmet_1827) or (Gmet_0948 and Gmet_0949) or (Gmet_1307 and Gmet_1308 and Gmet_1309 and Gmet_1306)

2. indolepyruvate ferredoxin oxidoreductase (hydroxyphenylpyvurate)
   3-(4-Hydroxyphenyl)pyruvate + CoA + ferredoxin (oxidized form 4:2) <-> CO2 + ferredoxin (reduced form 4:2) + H+ + 4-Hydroxyphenylacetyl-CoA  (cytosol)
   Genes: (Gmet_1826 and Gmet_1827) or (Gmet_0948 and Gmet_0949) or (Gmet_1307 and Gmet_1308 and Gmet_1309 and Gmet_1306)

3. indolepyruvate ferredoxin oxidoreductase
   CoA + ferredoxin (oxidized form 4:2) + Indolepyruvate <-> CO2 + ferredoxin (reduced form 4:2) + H+ + S-2-(indol-3-yl)acetyl-CoA  (cytosol)
   Genes: (Gmet_1826 and Gmet_1827) or (Gmet_0948 and Gmet_0949) or (Gmet_1307 and Gmet_1308 and Gmet_1309 and Gmet_1306)